Ornithine carbamoyltransferase (gene ARCB, UniProt Q1JFZ1, HMDBP12477); also called OTCase

Organism: Streptococcus pyogenes MGAS10270
EC: 2.1.3.3
Specific function: Reversibly catalyzes the transfer of the carbamoyl group from carbamoyl phosphate (CP) to the N(epsilon) atom of ornithine (ORN) to produce L-citrulline.
Domains: OTCace (PF00185), OTCace_N (PF02729)

Associated metabolites:
Carbamoyl

Pathways:
Arginine biosynthesis (map00220); Biosynthesis of amino acids (map01230); Biosynthesis of secondary metabolites (map01110); L-arginine degradation via ADI pathway

Gene Ontology:
Biological process: arginine catabolic process to ornithine; arginine deiminase pathway
Cellular component: cytoplasm
Molecular function: amino acid binding; ornithine carbamoyltransferase activity

References:
PMID 16636287